Carbon metabolism (SABIO-RK pathway) (part 1 of 3)

1. ATP + D-Glucose <-> ADP + Glucose 6-phosphate
   hexokinase (EC 2.7.1.1): Bos taurus; Brugia malayi Bm4678 (Q56VN6); Homo sapiens HK1 (P19367); Rattus norvegicus; Saccharomyces cerevisiae; Schistosoma mansoni Q26609; Schizosaccharomyces pombe hxk1 (Q09756); Trypanosoma cruzi HK (Q8ST54)
   glucokinase (EC 2.7.1.2): Homo sapiens GCK (P35557)
   activators (+): Mg2+
   inhibitors (-): 1,5-Anhydroglucitol 6-phosphate; 6-Aminoglucose; AMP; Diphosphate
2. ATP + D-Glucose <-> ADP + D-Glucose 6-phosphate
   hexokinase (EC 2.7.1.1): Asterias amurensis; Bacteroides fragilis Q64YW5; Bos taurus HK1 (P27595); Botrytis cinerea hxk (A1Z0M7); Candida albicans HXK1 (Q59RW5); Drosophila melanogaster; Entamoeba histolytica HXK1 (Q27647), HXK2 (Q27648); Gallus gallus; Homo sapiens HK1 (P19367), GCK (P35557), HK2 (P52789), HK3 (P52790); Kluyveromyces lactis RAG5 (P33284); Mus musculus; Nicotiana tabacum HXK2 (Q6Q8A5); Oncorhynchus mykiss HK1 (Q5G1T8); Oryctolagus cuniculus; Pisum sativum; Plasmodium falciparum HK (Q02155); Rana catesbeiana; Rattus norvegicus Hk1 (P05708), Hk2 (P27881), Hk3 (P27926); Saccharomyces cerevisiae HXK1 (P04806), HXK2 (P04807); Salmo salar; Schizosaccharomyces pombe hxk2 (P50521); Solanum chacoense; Solanum tuberosum HXK1 (O64390); Sulfolobus tokodaii ST2354 (Q96Y14); Sus scrofa; Thermoproteus tenax hxk (Q7ZAH1); Trypanosoma brucei Tb10.70.5800 (Q38C41), HK (Q95PL2); Trypanosoma cruzi Tc00.1047053508951.20 (Q4D3P5), Tc00.1047053510121.20 (Q4DQ27), HK (Q8ST54)
   glucokinase (EC 2.7.1.2): Acer pseudoplatanus; Aeropyrum pernix glk (Q9YA47); Botrytis cinerea glk (A1Z0M6); Escherichia coli glk (P0A6V8); Homo sapiens GCK (P35557); Lactococcus lactis subsp. lactis glk (Q9CE25); Lysinibacillus sphaericus glck (A0SZU9); Mus musculus; Mycobacterium tuberculosis ppgK (A5U654); Oncorhynchus mykiss GK (O93314); Pisum sativum; Rattus norvegicus Gck (P17712); Saccharomyces cerevisiae GLK1 (P17709); Saccharum officinarum; Salmo salar; Streptococcus pyogenes
   N-acetylglucosamine kinase (EC 2.7.1.59): Escherichia coli nagK (P75959)
   N-acylmannosamine kinase (EC 2.7.1.60): Escherichia coli nanK (P45425)
   fructokinase (EC 2.7.1.4): Escherichia coli mak (P23917)
   allose kinase (EC 2.7.1.55): Escherichia coli alsK (P32718)
   activators (+): 5-({3-isopropoxy-5-[2-(3-thienyl)ethoxy]benzoyl}amino)-1,3,4-thiadiazole-2-carboxylic acid; 6-[(3isobutoxy-5-isopropoxybenzoyl)amino]nicotinic acid; Sorbitol
   inhibitors (-): (3-Bromo-phenyl)-aminomethylene-1,1-bisphosphonate; (9-Ethyl-9H-3-carbazolyl)-aminomethylene-1,1-biphosphonate; 1,5-Anhydro-D-glucitol 6-phosphate; 1,5-Anhydroglucitol 6-phosphate; 2,3-Bisphosphoglycerate; 2-(Pyridin-4-yl)-1-hydroxyethane-1,1-bisphosphonate; 2-Deoxy-D-glucose; 2-Phospho-D-glycerate; ADP; AMP; ATP4-; D-Fructose; D-Fructose 6-phosphate; D-Galactose; D-Glucosamine; D-Glucose 1,6-bisphosphate; D-Lyxose; D-Mannose; D-Xylose; Diphosphate; Fructose 1,6-bisphosphate; Fructose 6-phosphate; Geigerinin; Glycerate 3-phosphate; Glycerone phosphate; Mg2+; N-Acetyl-D-glucosamine; N-Acetylglucosamine; Phosphate; Phosphoenolpyruvate; Reduced glutathione; Stearate; Trehalose 6-phosphate; alpha,beta-Methylene ADP; alpha-D-Mannoheptulopyranose
   cofactors: Magnesium chloride; Mg2+
3. ADP + D-Glucose <-> AMP + D-Glucose 6-phosphate
   ADP-specific glucokinase (EC 2.7.1.147): Homo sapiens ADPGK (Q9BRR6); Mus musculus; Pyrococcus horikoshii glkA (O58328)
   inhibitors (-): 8-Bromo-AMP
4. NADP+ + D-Glucose <-> H+ + NADPH + D-Glucono-1,5-lactone
   glucose 1-dehydrogenase (EC 1.1.1.47): Bacillus megaterium gdhI (P39482), gdhII (P39483), gdhIV (P39485); Bos taurus; Mus musculus H6pd (Q8CFX1); Oncorhynchus mykiss; Rattus norvegicus H6pd (D4A7D7); Salmo salar
   D-xylose 1-dehydrogenase (NADP+) (EC 1.1.1.179): Sus scrofa DHDH (Q9TV69)
   trans-1,2-dihydrobenzene-1,2-diol dehydrogenase (EC 1.3.1.20): Canis familiaris DHDH (Q9TV68); Macaca fuscata DHDH (Q7JK39); Oryctolagus cuniculus DHDH (Q9TV70); Sus scrofa DHDH (Q9TV69)
   glucose 1-dehydrogenase (NADP+) (EC 1.1.1.119): Halobacterium volcanii
5. ADP + D-Glucose <-> AMP + Glucose 6-phosphate
   ADP-specific glucokinase (EC 2.7.1.147): Pyrococcus furiosus glkA (Q9V2Z6)
6. NAD+ + L-Malate <-> Pyruvate + NADH + H+ + CO2
   malate dehydrogenase (oxaloacetate-decarboxylating) (EC 1.1.1.38): Ascaris suum P27443; Escherichia coli maeA (P26616); Homo sapiens ME2 (P23368)
   malate dehydrogenase (decarboxylating) (EC 1.1.1.39): Ascaris suum; Homo sapiens ME2 (P23368); Lactobacillus plantarum; Lipomyces starkeyi; Pisum sativum; Solanum tuberosum P37221, P37225; Zea mays
   malate dehydrogenase (oxaloacetate-decarboxylating) (NADP+) (EC 1.1.1.40): Arabidopsis thaliana NADP-ME1 (O82191), NADP-ME4 (Q9CA83), NADP-ME2 (Q9LYG3), NADP-ME3 (Q9XGZ0); Homo sapiens ME1 (P48163), ME3 (Q16798); Sulfolobus solfataricus; Zea mays MOD1 (P16243)
   activators (+): Coenzyme A; Fumarate; Mg2+; Mn2+
   inhibitors (-): ATP
   cofactors: Mg2+; Mn2+; MnCl2
7. ATP + Coenzyme A + L-Malate <-> ADP + Phosphate + L-Malyl-CoA
8. NADP+ + L-Malate <-> Pyruvate + H+ + NADPH + CO2
   malate dehydrogenase (oxaloacetate-decarboxylating) (NADP+) (EC 1.1.1.40): Amaranthus retroflexus; Amaranthus tricolor; Anas platyrhynchos ME1 (P28227); Arabidopsis thaliana NADP-ME1 (O82191), NADP-ME4 (Q9CA83), NADP-ME2 (Q9LYG3), NADP-ME3 (Q9XGZ0); Columba livia ME1 (P40927); Digitaria sanguinalis; Eleusine indica; Escherichia coli maeB (P76558); Homo sapiens ME2 (P23368), ME1 (P48163), ME3 (Q16798); Miscanthus sinensis; Nicotiana tabacum; Oryza sativa ME6 (P43279); Portulaca oleracea; Rattus norvegicus Me2 (D3ZJH9); Ricinus communis; Saccharum officinarum; Sedum spectabile; Setaria viridis; Sorghum bicolor; Sulfolobus solfataricus; Zea mays MOD1 (P16243)
   malate dehydrogenase (oxaloacetate-decarboxylating) (EC 1.1.1.38): Escherichia coli maeA (P26616); Homo sapiens ME2 (P23368)
   malate dehydrogenase (decarboxylating) (EC 1.1.1.39): Homo sapiens; Lipomyces starkeyi; Solanum tuberosum P37221, P37225
   isocitrate dehydrogenase (NADP+) (EC 1.1.1.42): Escherichia coli icd (P08200)
   activators (+): Fumarate; Mg2+; Mn2+
   inhibitors (-): 2-Oxoglutarate; AMP; ATP; Adenosine 2'-phosphate; Ba2+; Be2+; Ca2+; Cd2+; Co2+; Cu2+; Hg2+; Ni2+; Oxaloacetate; Strontium; Zn2+
   cofactors: Ammonium sulfate; Cd2+; Co2+; Mg2+; Mn2+
9. L-Malate + Succinyl-CoA <-> Succinate + L-Malyl-CoA
10. NAD+ + L-Malate <-> NADH + H+ + Oxaloacetate
   malate dehydrogenase (EC 1.1.1.37): Aquaspirillum arcticum mdh (Q9ZF99); Bos taurus MDH2 (Q32LG3); Comamonas testosteroni; Corynebacterium glutamicum mdh (Q8NN33); Cryptococcus neoformans; Echinococcus granulosus; Escherichia coli mdh (P61889); Helicobacter pylori; Homo sapiens MDH1 (P40925); Methanocaldococcus jannaschii comC (Q58820), mdh (Q60176); Methanospirillum hungatei Mhun_1155 (Q2FPC3); Methanothermobacter thermautotrophicus; Methanothermus fervidus mdh (P16142); Mycobacterium bovis mdh (A1KI28); Mycobacterium tuberculosis mdh (P9WK13); Pisum sativum; Plasmodium falciparum Q6VVP7; Saccharomyces cerevisiae MDH2 (P22133); Schistosoma mansoni P37227; Sphyraena idiastes cMDH-S (Q90YZ9); Spinacia oleracea; Sus scrofa MDH2 (P00346), MDH1 (P11708); Talaromyces emersonii mdh1 (Q8TG27), mdh1 (Q8X1C8); Thermosulfidibacter takaii mdh (A0A0S3QTC6); Thermus thermophilus mdh (P10584); Triticum aestivum Q6XEB8; Zea mays
   malate dehydrogenase (NADP+) (EC 1.1.1.82): Escherichia coli; Zea mays P15719
   malate dehydrogenase [NAD(P)+] (EC 1.1.1.299): Methanothermobacter thermautotrophicus mdh (D9PVI7)
   L-lactate dehydrogenase (EC 1.1.1.27): Geobacillus stearothermophilus; Homo sapiens
   inhibitors (-): 2-Oxoglutarate; ADP; Gossypol; Heparin; Hycanthone; Malate
11. L-Malate <-> H2O + Fumarate
   fumarate hydratase (EC 4.2.1.2): Arabidopsis thaliana FUM1 (P93033), FUM2 (Q9FI53); Corynebacterium glutamicum fumC (Q8NRN8); Escherichia coli fumC (P05042), fumA (P0AC33), fumB (P14407), fumC (Q8FHA7), fumC (Q8X769); Helicobacter pylori; Homo sapiens FH (P07954); Mycobacterium bovis; Mycobacterium smegmatis; Mycobacterium tuberculosis fumC (P9WN93); Penicillium chrysogenum; Pisum sativum; Rattus norvegicus Fh (P14408); Saccharomyces cerevisiae FUM1 (P08417); Sus scrofa FH (P10173); Thermus thermophilus
   activators (+): Asparagine; Glucose 6-phosphate; Glutamine; Oxaloacetate; Pyruvate
   inhibitors (-): 2-Oxoglutarate; ADP; ATP; Acetyl-CoA; Citrate; Coenzyme A; D-Malate; D-Tartrate; GDP; GTP; Glucose 6-phosphate; Oxaloacetate; Phosphate; Phosphoenolpyruvate; Pyromellitate; Pyruvate; S-2,3-dicarboxyaziridine; Succinate; meso-Tartrate
   cofactors: [4Fe-4S] cluster
12. L-Malate + Acceptor <-> Oxaloacetate + Reduced acceptor
13. Coenzyme A + L-Malate <-> H2O + Acetyl-CoA + Glyoxylate
   malate synthase (EC 2.3.3.9): Fomitopsis palustris; Helicobacter pylori
14. NADP+ + L-Malate <-> H+ + NADPH + Oxaloacetate
   malate dehydrogenase (NADP+) (EC 1.1.1.82): Glycine max P07591, P09856; Methanocaldococcus jannaschii comC (Q58820), mdh (Q60176); Methanothermus fervidus mdh (P16142); Pisum sativum P21528; Sorghum bicolor; Spinacia oleracea P07591, P09856, MDH (P52426); Zea mays P15719
   malate dehydrogenase [NAD(P)+] (EC 1.1.1.299): Methanothermobacter thermautotrophicus mdh (D9PVI7)
   malate dehydrogenase (EC 1.1.1.37): Corynebacterium glutamicum mdh (Q8NN33); Thermus thermophilus
   activators (+): Reduced thioredoxin
15. (S)-3-Hydroxybutanoyl-CoA <-> H2O + Crotonoyl-CoA
   3-hydroxypropionyl-CoA dehydratase (EC 4.2.1.116): Metallosphaera sedula atpA (A4Y189)
   enoyl-CoA hydratase (EC 4.2.1.17): Arabidopsis thaliana; Bos taurus ECHS1 (Q58DM8); Homo sapiens ECHS1 (P30084), EHHADH (Q08426)
   inhibitors (-): Acetoacetyl-CoA
16. NAD+ + (S)-3-Hydroxybutanoyl-CoA <-> NADH + H+ + Acetoacetyl-CoA
   3-hydroxyacyl-CoA dehydrogenase (EC 1.1.1.35): Escherichia coli fadA (P21151), fadB (P21177); Homo sapiens HSD17B10 (Q99714); Rattus norvegicus
   3-hydroxy-2-methylbutyryl-CoA dehydrogenase (EC 1.1.1.178): Rattus norvegicus
17. NADP+ + (S)-3-Hydroxybutanoyl-CoA <-> H+ + NADPH + Acetoacetyl-CoA
   3-hydroxyacyl-CoA dehydrogenase (EC 1.1.1.35): Rattus norvegicus
18. NADP+ + beta-D-Glucose <-> H+ + NADPH + D-Glucono-1,5-lactone
   glucose 1-dehydrogenase (EC 1.1.1.47): Bacillus subtilis gdh (P12310); Bos taurus; Sulfolobus solfataricus gdh (O93715); Sus scrofa
   inhibitors (-): Glucose 6-phosphate
19. NAD+ + beta-D-Glucose <-> NADH + H+ + D-Glucono-1,5-lactone
   glucose 1-dehydrogenase (EC 1.1.1.47): Anas platyrhynchos; Bacillus subtilis gdh (P12310); Bos taurus; Cavia porcellus; Columba sp.; Gallus gallus; Homo sapiens H6PD (O95479); Lagothrix lagotricha; Mus musculus H6pd (Q8CFX1); Paralabrax clathratus; Pituophis catenifer; Rattus norvegicus; Scomber scombrus; Sulfolobus solfataricus gdh (O93715); Sus scrofa
   inhibitors (-): Glucose 6-phosphate; NADPH
20. Pyruvate + ATP + Hydrogencarbonate <-> ADP + Phosphate + Oxaloacetate
   pyruvate carboxylase (EC 6.4.1.1): Bacillus thermodenitrificans pycA (Q05FZ3); Homo sapiens PC (P11498); Mustela vison; Saccharomyces cerevisiae PYC1 (P11154)
   activators (+): Acetyl-CoA; K+
   cofactors: Mg2+
21. ATP + Hydrogencarbonate + Propanoyl-CoA <-> ADP + Phosphate + (S)-2-Methyl-3-oxopropanoyl-CoA
   propionyl-CoA carboxylase (EC 6.4.1.3): Homo sapiens PCCA (P05165), PCCB (P05166)
   acetyl-CoA carboxylase (EC 6.4.1.2): Alopecurus myosuroides; Festuca rubra; Zea mays
22. ATP + Acetyl-CoA + Hydrogencarbonate <-> ADP + Phosphate + Malonyl-CoA
   acetyl-CoA carboxylase (EC 6.4.1.2): Alopecurus myosuroides; Elaeis guineensis; Escherichia coli accD (P0A9Q5), accA (P0ABD5), accB (P0ABD8), accC (P24182); Festuca rubra; Gallus gallus ACAC (P11029); Homo sapiens ACACB (O00763), ACACA (Q13085); Rattus norvegicus Acacb (Q1HEC0); Zea mays
   biotin carboxylase (EC 2.1.3.15 6.3.4.14): Mycobacterium tuberculosis accD4 (O53578), accE5 (P96886), accA3 (P96890), accD5 (P9WQH7)
   activators (+): Citrate
   inhibitors (-): Fluazifop; Moiramide B; Palmitoyl-CoA; Quizalofop
   cofactors: Biotin; Mg2+
23. NADP+ + (R)-3-Hydroxybutanoyl-CoA <-> H+ + NADPH + Acetoacetyl-CoA
   acetoacetyl-CoA reductase (EC 1.1.1.36): Mycobacterium smegmatis mabA (P71534)
   3-oxoacyl-[acyl-carrier-protein] reductase (EC 1.1.1.100): Spinacia oleracea
24. (R)-3-Hydroxybutanoyl-CoA <-> H2O + Crotonoyl-CoA
   enoyl-CoA hydratase 2 (EC 4.2.1.119): Aeromonas caviae phaJ (O32472); Rhodospirillum rubrum phaJ (Q2RQ36)
25. H2O + Acceptor + Formylmethanofuran <-> CO2 + Reduced acceptor + Methanofuran
26. Formylmethanofuran + 5,6,7,8-Tetrahydromethanopterin <-> Methanofuran + 5-Formyl-5,6,7,8-tetrahydromethanopterin
27. H2O + Oxidized ferredoxin + Carbon monoxide <-> CO2 + Reduced ferredoxin
28. D-Glyceraldehyde 3-phosphate + H2O + 2 Oxidized ferredoxin <-> 2 H+ + 2 Reduced ferredoxin + 3-Phospho-D-glycerate
   glyceraldehyde-3-phosphate dehydrogenase (ferredoxin) (EC 1.2.7.6): Pyrococcus furiosus
29. ATP + Glucose <-> ADP + Glucose 6-phosphate
   hexokinase (EC 2.7.1.1): Ascaris suum Q6SYC5; Aspergillus niger hxk (O93964); Bos taurus HK1 (P27595); Canis familiaris; Entamoeba histolytica HXK1 (Q27647); Homo sapiens HK1 (P19367); Leishmania mexicana HK (Q4VT68); Mus musculus Hk2 (O08528), Hk1 (P17710); Oncorhynchus mykiss; Oryctolagus cuniculus; Plasmodium falciparum HK (Q02155); Rattus norvegicus Gck (P17712), Hk2 (P27881); Saccharomyces cerevisiae HXK1 (P04806), HXK2 (P04807); Schistosoma mansoni Q26609; Toxoplasma gondii HXK (Q969A8); Triticum aestivum Q52QT9; Ustilago maydis
   glucokinase (EC 2.7.1.2): Bufo marinus; Escherichia coli glk (P0A6V8); Geobacillus stearothermophilus; Rattus norvegicus Gck (P17712), Gckr (Q07071); Saccharomyces cerevisiae GLK1 (P17709); Streptococcus mutans; Sus scrofa
   glucokinase (EC 2.7.1.1 2.7.1.2): Rattus norvegicus
   N-acetylglucosamine kinase (EC 2.7.1.59): Escherichia coli nagK (P75959)
   activators (+): Phosphate
   inhibitors (-): 1,5-Anhydro-D-glucitol 6-phosphate; 1,5-Anhydroglucitol 6-phosphate; 2-Phospho-D-glycerate; AMP; Citrate; Cu2+; D-Erythrose 4-phosphate; D-Glyceraldehyde 3-phosphate; D-Mannose; D-Ribose 5-phosphate; D-Ribulose 5-phosphate; D-Xylose; D-Xylulose 5-phosphate; Diphosphate; Fructose; Fructose 6-phosphate; Glucose 1,6-diphosphate; Glycerate 3-phosphate; Glycerone phosphate; Hycanthone; Mannose 6-phosphate; N-((N-Glycylglycyl)glycyl)-2-amino-2-deoxy-D-glucose; N-(6-Aminohexanoyl)-2-amino-2-deoxy-D-glucose; N-(Glycylglycyl)-2-amino-2-deoxy-D-glucose; N-Acetylglucosamine; S-Nitrosoglutathione; alpha-D-Mannoheptulopyranose
   cofactors: Mg2+
30. NADP+ + beta-D-Glucose 6-phosphate <-> H+ + NADPH + 6-Phospho-D-glucono-1,5-lactone
   glucose-6-phosphate dehydrogenase (EC 1.1.1.49): Saccharomyces cerevisiae ZWF1 (P11412)
31. L-threo-3-Methylaspartate <-> L-Glutamate
   methylaspartate mutase (EC 5.4.99.1): Clostridium cochlearium glmE (P80077), glmS (P80078); Clostridium tetanomorphum glmS (Q05488), glmE (Q05509)
   cofactors: 5'-Deoxyadenosine; Cob(II)alamin; Coenzyme B12; Methylcobalamin
32. L-threo-3-Methylaspartate <-> NH3 + Mesaconate
33. H2O + O-Phospho-L-serine <-> Phosphate + Serine
   N-acylneuraminate-9-phosphatase (EC 3.1.3.29): Homo sapiens NANP (Q8TBE9)
   acid phosphatase (EC 3.1.3.2): Lupinus luteus
34. 2-Oxoglutarate + O-Phospho-L-serine <-> L-Glutamate + 3-Phosphohydroxypyruvate
   phosphoserine transaminase (EC 2.6.1.52): Arabidopsis thaliana; Entamoeba histolytica; Escherichia coli serC (P23721); Homo sapiens PSAT1 (Q9Y617); Spinacia oleracea
   cofactors: Pyridoxal phosphate
35. H2O + O-Phospho-L-serine <-> Phosphate + L-Serine
   phosphoserine phosphatase (EC 3.1.3.3): Escherichia coli serB (P0AGB0); Rattus norvegicus Psph (Q5M819); Thermus thermophilus TT_C1695 (Q72H00)
   cofactors: Mg2+
36. alpha-D-Glucose + (Phosphate)n <-> alpha-D-Glucose 6-phosphate + (Phosphate)n
37. ATP + alpha-D-Glucose <-> alpha-D-Glucose 6-phosphate + ADP
   hexokinase (EC 2.7.1.1): Rattus norvegicus Hk1 (P05708), Hk2 (P27881), Hk3 (P27926); Saccharomyces cerevisiae
   glucokinase (EC 2.7.1.2): Rattus norvegicus; Saccharomyces cerevisiae
38. NADP+ + Propanoyl-CoA <-> H+ + NADPH + Acryloyl-CoA
   acrylyl-CoA reductase (NADPH) (EC 1.3.1.84): Sulfolobus tokodaii STK_04800 (Q975C8)
39. Glyoxylate + Propanoyl-CoA <-> L-erythro-3-Methylmalyl-CoA
   malyl-CoA lyase (EC 4.1.3.24): Haloarcula marismortui aceB (Q5V0X0), citE1 (Q5V463); Rhodobacter sphaeroides mcl1 (Q3J5L6)
   cofactors: Mg2+
40. Propanoyl-CoA + Electron-transferring flavoprotein <-> Acryloyl-CoA + Reduced electron-transferring flavoprotein
41. H2O + Trimethylamine + Electron-transferring flavoprotein <-> Formaldehyde + Dimethylamine + Reduced electron-transferring flavoprotein
42. H2O + Dimethylamine + Electron-transferring flavoprotein <-> Formaldehyde + Methylamine + Reduced electron-transferring flavoprotein
43. Coenzyme M 7-mercaptoheptanoylthreonine-phosphate heterodisulfide + Dihydromethanophenazine <-> N-(7-Mercaptoheptanoyl)threonine O3-phosphate + 2-Mercaptoethanesulfonate + Methanophenazine
44. Hydrogen sulfide + O-Acetyl-L-serine <-> L-Cysteine + Acetate
   cysteine synthase (EC 2.5.1.47): Aeropyrum pernix cysO (Q9YBL2); Arabidopsis thaliana DES1 (F4K5T2); Bacillus subtilis mccA (O05393), cysK (P37887); Caenorhabditis elegans cysl-3 (O01592), cysl-2 (O45679), cysl-1 (Q93244); Escherichia coli cysK (P0ABK5), cysK (P0ABK6), cysM (P16703); Leucaena leucocephala Cy-OAS-TL (W5S3I4); Salmonella typhimurium cysK (P0A1E3), cysM (P29848); Schizosaccharomyces pombe cys11 (O59701); Spinacia oleracea CYSK (P32260), Q00834, CYSC (Q43153); Thermus thermophilus TTHA0347 (Q5SLE6)
   inhibitors (-): Thiocyanate
   cofactors: Pyridoxal phosphate; Pyrodoxal 5'-phosphate
45. H2O + Formamide <-> NH3 + Formate
46. Coenzyme A + Citrate <-> H2O + Acetyl-CoA + Oxaloacetate
   homocitrate synthase (EC 2.3.3.14): Azotobacter vinelandii nifV (P05342); Saccharomyces cerevisiae LYS20 (P48570), LYS21 (Q12122)
   citrate (Si)-synthase (EC 2.3.3.1): Bos taurus CS (Q29RK1); Escherichia coli gltA (P0ABH7); Gallus gallus CS (P23007); Rattus norvegicus Cs (Q8VHF5); Saccharomyces cerevisiae CIT1 (P00890), CIT3 (P43635); Sus scrofa CS (P00889); Talaromyces trachyspermus; Teladorsagia circumcincta; Thermus thermophilus lys20 (O87198)
   citrate synthase (unknown stereospecificity) (EC 2.3.3.16): Acinetobacter calcoaceticus (subsp. anitratus) gltA (P20902); Arthrobacter sp. gltA (O34002); Azotobacter vinelandii; Bacillus subtilis citZ (P39120); Escherichia coli gltA (P0ABH7); Halobacterium volcanii citZ (D4GS06); Helicobacter pylori; Mycobacterium bovis; Mycobacterium smegmatis; Mycobacterium tuberculosis; Thermosulfidibacter takaii gltA (A0A0S3QTD0)
   citrate (Re)-synthase (EC 2.3.3.3): Clostridium kluyveri CKL_0973 (A5N6T4); Dehalococcoides mccartyi cbdbA1708 (P0DO96)
   activators (+): AMP; K+; KCl
   inhibitors (-): 2-Oxoglutarate; ADP; AMP; ATP; NADH; Propanoyl-CoA; Succinyl-CoA; p-Chloromercuribenzoate
   cofactors: Mn2+
47. Citrate <-> Isocitrate
   aconitate hydratase (EC 4.2.1.3): Rattus norvegicus; Sulfolobus acidocaldarius aceA (Q4J6V4), acnA (Q4J9H0); Teladorsagia circumcincta
48. ATP + Coenzyme A + Citrate <-> ADP + Phosphate + (3S)-Citryl-CoA
49. ATP + Coenzyme A + Citrate <-> ADP + Phosphate + Acetyl-CoA + Oxaloacetate
   ATP citrate synthase (EC 2.3.3.8): Homo sapiens
50. H2O + Sedoheptulose 1,7-bisphosphate <-> Phosphate + Sedoheptulose 7-phosphate
   sedoheptulose-bisphosphatase (EC 3.1.3.37): Spinacia oleracea O20252; Synechococcus elongatus Synpcc7942_0505 (Q31QY2); Triticum aestivum P46285
   inhibitors (-): Ca2+; Fructose 2,6-bisphosphate
   cofactors: Mg2+
51. Sedoheptulose 1,7-bisphosphate <-> Glycerone phosphate + D-Erythrose 4-phosphate
   fructose-bisphosphate aldolase (EC 4.1.2.13): Cyanophora paradoxa; Ricinus communis; Saccharomyces cerevisiae; Spinacia oleracea; Synechocystis sp.; Vigna radiata
52. (R)-2-Methyl-3-oxopropanoyl-CoA <-> (S)-2-Methyl-3-oxopropanoyl-CoA
   methylmalonyl-CoA epimerase (EC 5.1.99.1): Rattus norvegicus
   cofactors: Co2+
53. (R)-2-Methyl-3-oxopropanoyl-CoA <-> Succinyl-CoA
   methylmalonyl-CoA mutase (EC 5.4.99.2): Homo sapiens MMUT (P22033); Propionibacterium freudenreichii subsp. shermanii mutA (P11652), mutB (P11653)
   cofactors: Coenzyme B12
54. L-Citramalyl-CoA <-> Pyruvate + Acetyl-CoA
   malyl-CoA lyase (EC 4.1.3.24): Haloarcula marismortui aceB (Q5V0X0), citE1 (Q5V463)
   cofactors: Mg2+
55. ATP + D-Glycerate <-> ADP + 3-Phospho-D-glycerate
   glycerate kinase (EC 2.7.1.31): Homo sapiens; Pisum sativum; Rattus norvegicus Glyctk (Q0VGK3); Secale cereale; Spinacia oleracea
   inhibitors (-): 2-Phospho-D-glycerate; Glycolate
   cofactors: Mg2+
56. NAD+ + D-Glycerate <-> NADH + H+ + 3-Hydroxypyruvate
   L-lactate dehydrogenase (EC 1.1.1.27): Geobacillus stearothermophilus ldh (P00344)
   hydroxypyruvate reductase (EC 1.1.1.81): Bos taurus; Rattus norvegicus Grhpr (B0BN46)
   inhibitors (-): NADP+
57. ATP + D-Glycerate <-> 2-Phospho-D-glycerate + ADP
   glycerate 2-kinase (EC 2.7.1.165): Escherichia coli garK (P23524); Picrophilus torridus gck (Q6KZ25)
   Phosphotransferases with an alcohol group as acceptor (EC 2.7.1): Thermotoga maritima
   cofactors: Mg2+
58. L-Alanine + 2-Oxoglutarate <-> Pyruvate + L-Glutamate
   tyrosine transaminase (EC 2.6.1.5): Trypanosoma cruzi P33447
   alanine transaminase (EC 2.6.1.2): Arabidopsis thaliana DAP (Q93ZN9), GGAT1 (Q9LR30), GGAT2 (Q9S7E9), ALD1 (Q9ZQI7); Escherichia coli alaA (P0A959), alaC (P77434); Hordeum vulgare P52894; Mustela vison; Panicum miliaceum P34106; Pyrococcus furiosus aat (Q9P9M8); Rattus norvegicus Gpt (P25409); Solanum lycopersicum; Sus scrofa GPT (P13191); Trypanosoma cruzi P33447
   aspartate transaminase (EC 2.6.1.1): Methanococcus aeolicus
   activators (+): Pyridoxal phosphate
   inhibitors (-): Aminooxyacetate
   cofactors: Pyridoxal phosphate
59. O-Acetyl-L-serine + Sulfide <-> L-Cysteine + Acetate
   cystathionine beta-synthase (EC 4.2.1.22): Trypanosoma cruzi CBS5 (Q9BH24), CBS6 (Q9BKB2)
   cysteine synthase (EC 2.5.1.47): Aeropyrum pernix; Arabidopsis thaliana OASA1 (P47998), CYSD1 (Q9S6Z7), CYSC1 (Q9S757), CYSD2 (Q9SXS7); Escherichia coli cysM (P16703); Mimosa pudica; Solanum tuberosum PCAS-1 (Q76MX2), PCS-2-1 (Q9FS26), PCS-1 (Q9FS27), PCAS-2 (Q9FS29); Spinacia oleracea CYSK (P32260), Q00834, SAT1 (Q42588), CYSC (Q43153)
   cofactors: Pyridoxal phosphate
60. D-Glyceraldehyde 3-phosphate + D-Sedoheptulose 7-phosphate <-> D-Ribose 5-phosphate + D-Xylulose 5-phosphate
   transketolase (EC 2.2.1.1): Escherichia coli tktA (P27302); Homo sapiens TKT (P29401), TKTL1 (P51854); Mycobacterium tuberculosis tkt (P9WG25); Rattus norvegicus Tkt (P50137)
   inhibitors (-): D-Arabinose 5-phosphate
   cofactors: Mg2+; Thiamine diphosphate
61. D-Sedoheptulose 7-phosphate + Glyceraldehyde 3-phosphate <-> D-Ribose 5-phosphate + D-Xylulose 5-phosphate
   transketolase (EC 2.2.1.1): Escherichia coli tktA (P27302); Spinacia oleracea O20250
62. L-Aspartate + 2-Oxoglutarate <-> L-Glutamate + Oxaloacetate
   aspartate transaminase (EC 2.6.1.1): Arabidopsis thaliana ASP5 (P46248), ASP1 (P46643), ASP3 (P46644), ASP2 (P46645), PAT (Q9SIE1); Avena sativa; Bacillus brevis; Bacillus sp. P23034; Escherichia coli aspC (P00509); Homo sapiens GOT1 (P17174); Lupinus albus; Megathyrsus maximus; Methanococcus aeolicus; Mustela vison; Panicum miliaceum pcAAT2 (Q42391), Q42425, pmAAT1 (Q43057), pmAAT3 (Q43305); Petunia hybrida PPA-AT (E9L7A5); Pinus pinaster AAT (Q5F4K8); Rattus norvegicus Got2 (P00507), Got1 (P13221); Rattus rattus Got2 (P00507), Got1 (P13221); Rhizobium meliloti aatB (Q06191); Sus scrofa; Thermus thermophilus aspC (Q56232)
   tyrosine transaminase (EC 2.6.1.5): Trypanosoma cruzi P33447
   aromatic-amino-acid transaminase (EC 2.6.1.57): Bacillus brevis
   branched-chain-amino-acid transaminase (EC 2.6.1.42): Bacillus brevis
   4-aminobutyrate transaminase (EC 2.6.1.19): Escherichia coli gabT (P22256), puuE (P50457)
   2-aminoadipate transaminase (EC 2.6.1.39): Thermus thermophilus lysN (Q72LL6)
   activators (+): L-Glutamine; cis-Aconitate; trans-Aconitate
   inhibitors (-): Fumarate; Glutarate; Isocitrate; L-2-Amino-5-methoxy-5-oxopentanoic acid; L-Cysteate; L-Glutamine; Malate; Maleate; Succinate; trans-Aconitate
   cofactors: Pyridoxal phosphate
63. 2-Phosphoglycerate <-> Glycerate 3-phosphate
   phosphoglycerate mutase (2,3-diphosphoglycerate-dependent) (EC 5.4.2.11): Amycolatopsis methanolica A0A076MNR5; Equus caballus; Gallus gallus PGAM1 (Q5ZLN1); Homo sapiens PGAM1 (P18669); Rattus norvegicus Pgam2 (P16290); Saccharomyces cerevisiae GPM1 (P00950); Sus scrofa
   phosphoglycerate mutase (2,3-diphosphoglycerate-independent) (EC 5.4.2.12): Entamoeba histolytica
   activators (+): 2,3-Bisphospho-D-glycerate; 2,3-Bisphosphoglycerate; ADP; Mg2+
   inhibitors (-): 2,3-Bisphosphoglycerate; 2-Phosphoglycolate; KCl; Phosphate
   cofactors: 2,3-Bisphosphoglycerate
64. Coenzyme A + ITP + Succinate <-> Phosphate + IDP + Succinyl-CoA
65. Hydrogen + 5,10-Methenyltetrahydromethanopterin <-> H+ + 5,10-Methylenetetrahydromethanopterin
66. Succinate + Ubiquinone <-> Fumarate + Ubiquinol
   succinate dehydrogenase (ubiquinone) (EC 1.3.5.1): Escherichia coli Q1REK2
   inhibitors (-): Malonate; Oxaloacetate
67. NAD+ + 5-Methyltetrahydrofolate <-> NADH + H+ + 5,10-Methylenetetrahydrofolate
   methylenetetrahydrofolate reductase [NAD(P)H] (EC 1.5.1.20): Arabidopsis thaliana MTHFR1 (Q9SE60); Escherichia coli metF (P0AEZ1); Leishmania major LMJF_36_6390 (Q4Q0B9); Saccharomyces cerevisiae
   cofactors: FAD
68. H2O + D-Glucono-1,5-lactone <-> D-Gluconate
69. Pyruvate + ATP + H2O <-> Phosphoenolpyruvate + Phosphate + AMP
   pyruvate kinase (EC 2.7.1.40): Oncorhynchus mykiss PK (Q98TA0)
   pyruvate, water dikinase (EC 2.7.9.2): Escherichia coli ppsA (P23538); Pyrococcus furiosus ppsA (P42850)
   cofactors: Mg2+; Mn2+
70. Pyruvate + ATP <-> Phosphoenolpyruvate + ADP
   pyruvate kinase (EC 2.7.1.40): Amycolatopsis methanolica A0A076MW80; Arabidopsis thaliana PKP3 (Q93Z53), PKP2 (Q9FLW9), PKP1 (Q9LIK0); Bos taurus PKM (B3IVN4), PKLR (Q1JPG7); Brassica napus; Canis familiaris; Chlamydia trachomatis pyk (B0B7Q0); Columba livia; Coprinopsis lagopus; Corynebacterium glutamicum pyk (Q46078); Cupriavidus necator; Escherichia coli pykF (P0AD61); Homo sapiens PKM (P14618), PKLR (P30613); Lactococcus lactis subsp. cremoris pyk (A2RKA3); Lactococcus lactis subsp. lactis pyk (Q07637); Mucor rouxii; Mus musculus Pkm (P52480), Pklr (P53657); Mustela vison; Oryctolagus cuniculus PKM (P11974); Plasmodium falciparum; Rattus norvegicus Pklr (B1WBN9), Pkm (P11980), Pklr (P12928); Ricinus communis Q43117; Saccharomyces cerevisiae CDC19 (P00549), PCK1 (P10963), PYK2 (P52489); Saccharomyces pastorianus; Schistosoma mansoni; Spinacia oleracea; Streptococcus mutans; Streptococcus sanguis; Synechococcus elongatus; Toxoplasma gondii; Trachemys scripta; Trichomonas vaginalis TVAG_015950 (A2DP65), TVAG_373720 (A2FQR3); Trypanosoma brucei PYK1 (P30615), PYK2 (P30616); Trypanosoma cruzi; Ustilago maydis UMAG_00157 (A0A0D1E735); Zapus hudsonius; Zymomonas mobilis ZMO0152 (Q5NR78)
   activators (+): 2,3-Bisphosphoglycerate; 2-(2-Cyanoethenyl)-3-(1-pyrrolyl)-4,6-dimethylthieno[2,3-b]pyridine; 2-Deoxy-D-glucose 6-phosphate; 2-Deoxy-D-ribose 5-phosphate; 2-Hydroxy-5-(pyrimidine-4-yl)-6-[4-(trifluoromethyl)phenyl]-3-pyridinecarbonitrile; 5-Phospho-alpha-D-ribose 1-diphosphate; 6-Phosphogluconate; AMP; Aspartate; Citrate; Co2+; D-Arabinose 5-phosphate; D-Erythrose 4-phosphate; D-Fructose 1,6-bisphosphate; D-Fructose 6-phosphate; D-Galactose 6-phosphate; D-Glucosamine 6-phosphate; D-Glucose 6-phosphate; D-Mannose 6-phosphate; D-Ribose 1,5-bisphosphate; D-Ribose 5-phosphate; D-Ribulose 5-phosphate; D-Sedoheptulose 1,7-bisphosphate; D-Sedoheptulose 7-phosphate; D-Tagatose 1,6-bisphosphate; D-Tagatose 6-phosphate; D-Xylulose 5-phosphate; FDP; Fructose 1,6-bisphosphate; Fructose 1-phosphate; Fructose 2,6-bisphosphate; Fructose 6-phosphate; Glucose 1,6-bisphosphate; Glucose 1-phosphate; Glucose 6-phosphate; Glyceraldehyde 3-phosphate; Glycerate 3-phosphate; Glycerone phosphate; L-Aspartate; Mg2+; Mn2+; Phosphate; Ribose 5-phosphate; Ribulose 1,5-bisphosphate; alpha-Glycerol phosphate
   inhibitors (-): (E)-3-Cyanophosphoenolpyruvate; (E)-Phosphoenol-2-ketobutyrate; (Z)-Phosphoenol-2-ketobutyrate; 1-Hydroxycyclopropane carboxylic acid; 2,3-Bisphosphoglycerate; 2-Oxoglutarate; 2-Phospho-D-glycerate; 2-Phosphoglycolate; 3'-Isopropyl-3,5-diiodo-L-thyronine; 3,3'5-Triiodothyropropionic acid; AMP; Alanine; Ba2+; Ca2+; Chloroquine; Citrate; CrATP; Cu2+; D-Phospholactate; Diphosphate; Fructose 1,6-bisphosphate; GTP; Glutamate; Glycerate 3-phosphate; Hycanthone; Isocitrate; L-Alanine; L-Glutamate; L-Phenylalanine; L-Phospholactate; L-Thyroxine; Malate; Maleate; Mg2+; NaCl; Ni2+; Oxalate; Phenethylbiguanide; Phenylalanine; Phosphate; Potassium sulfate; Quercetin; Rutin; Triiodothyronine; Tromethamine; Zn2+
   cofactors: Co2+; Fructose 1,6-bisphosphate; Glucose 6-phosphate; K+; Mg2+; Mn2+; NH4+